MNXR145678: 3-methyl-2-oxobutanoate dehydrogenase, 4-Methyl-2-oxopentanoate transforming

Reaction: CO2 (MNXM13) + 3-Methyl-1-hydroxybutyl-ThPP (MNXM739429) = thiamine diphosphate (MNXM256) + 4-methyl-2-oxopentanoate (MNXM404)
Not balanced or not checked.
Compounds:
- CO2 (MNXM13; chebi:16526), CO2, charge 0, SMILES O=C=O
- 3-Methyl-1-hydroxybutyl-ThPP (MNXM739429; biggM:3mhtpp)
- thiamine diphosphate (MNXM256; chebi:58937), C12H16N4O7P2S, charge -2, SMILES CC1=NC(N)=C(C[N+]2=CSC(CCOP(=O)([O-])OP(=O)([O-])[O-])=C2C)C=N1
- 4-methyl-2-oxopentanoate (MNXM404; chebi:17865), C6H9O3, charge -1, SMILES CC(C)CC(=O)C(=O)[O-]
EC numbers: 1.2.4.4 (3-methyl-2-oxobutanoate dehydrogenase (2-methylpropanoyl-transferring))

The same reaction in each source database:
- BiGG MOD_4mop (3-methyl-2-oxobutanoate dehydrogenase, 4-Methyl-2-oxopentanoate transforming): CO2 CO2 + 3-Methyl-1-hydroxybutyl-ThPP = 4-Methyl-2-oxopentanoate + H+ + Thiamine diphosphate
